Pathway figure: Dual-function quorum-sensing systems in bacterial pathogens and symbionts
Paper: Dual-function quorum-sensing systems in bacterial pathogens and symbionts. Kelsey Barrasso, et al. PLoS Pathog. 2020 Oct;16(10):e1008934. PMC7595309, F1
Text mining of the figure suggests these Homo sapiens genes: TFPI, CP

Caption: The HK QseC detects Epi and NE made by the host, as well as AI-3 produced by the EHEC enzyme TDH. Binding of these molecules to the HK enables QseC to control the activity of the 3 RRs KdpE, QseB, and QseF, which results in regulation of downstream virulence genes. AI-3, autoinducer-3; EHEC, enterohemorrhagic Escherichia coli O157:H7; Epi, epinephrine; HK, histidine kinase; NE, norepinephrine; RRs, response regulator; TDH, threonine dehydrogenase. Created with BioRender.com.
